Ortholog: protein transport protein DSL1/ZW10
KEGG ortholog K11578
Symbol: ZW10, DSL1

## Functional classification
- KEGG Orthology (KO) > Brite Hierarchies > Protein families: genetic information processing > Membrane trafficking
- KEGG Orthology (KO) > Brite Hierarchies > Protein families: genetic information processing > Chromosome and associated proteins
- Membrane trafficking > Endoplasmic reticulum (ER) - Golgi transport > Retrieval pathways > NRZ (DSL1) complex
- Chromosome and associated proteins > Eukaryotic type > Centromeric chromatin formation proteins > SAC (spindle assembly checkpoint) factors > Motor proteins > RZZ complex

## Genes in model organisms
- Homo sapiens (human): ZW10
- Mus musculus (house mouse): Zw10
- Drosophila melanogaster (fruit fly): Zw10
- Caenorhabditis elegans (nematode): czw-1
- Saccharomyces cerevisiae (budding yeast): DSL1
- Arabidopsis thaliana (thale cress): ATZW10
- Rattus norvegicus (rat): Zw10
- Danio rerio (zebrafish): zw10
- Oryza sativa japonica (Japanese rice): 4350690

## References
- Scaerou F et al. The ZW10 and Rough Deal checkpoint proteins function together in a large, evolutionarily conserved complex targeted to the kinetochore. J Cell Sci 114:3103-14 (2001)
- Andag U et al. The coatomer-interacting protein Dsl1p is required for Golgi-to-endoplasmic reticulum retrieval in yeast. J Biol Chem 276:39150-60 (2001) doi:10.1074/jbc.M105833200
